Pathway figure: Phenylpropanoid biosynthetic pathway
Paper: Impact of High Light Intensity and Low Temperature on the Growth and Phenylpropanoid Profile of Azolla filiculoides. Sara Cannavò, et al. Int J Mol Sci. 2023 May;24(10). PMC10218715, F1
Automatic matches of the figure's words to Homo sapiens gene names (unchecked): PAM, LRIT1, SHCBP1, LYST, PTPRF

Caption: Phenylpropanoid biosynthetic pathway. Only the enzymatic steps significant for the studies presented here are indicated. The gray box presents the compounds assayed in this work
